Reaction: UDP-D-glucose + Paromamine <-> UDP + 3''-Deamino-3''-hydroxykanamycin C (SABIO-RK)

Streptomyces kanamyceticus: 2'-deamino-2'-hydroxyneamine 1-alpha-D-kanosaminyltransferase (EC 2.4.1.301), kanE (Q65CC7). Source: Discovery of parallel pathways of kanamycin biosynthesis allows antibiotic manipulation (PMID 21983602).
  Paromamine + UDP-D-glucose => UDP + 3''-Deamino-3''-hydroxykanamycin C
  UDP-D-glucose + Paromamine => UDP + 3''-Deamino-3''-hydroxykanamycin C